Functions of the cytoplasmic RNA sensors RIG-I and MDA-5: Key regulators of innate immunity
Functions of the cytoplasmic RNA sensors RIG-I and MDA-5: Key regulators of innate immunity. Paola M Barral, et al. Pharmacol Ther. ;124(2):219-234. PMC3165056, Fig. 4

The steps leading from detection of RNA by RIG-I and MDA-5 through signaling and transcription of IFN genes are depicted. Viral gene products that interfere at different steps of this pathway are listed. An arrow indicates stimulation, and a bar indicates inhibition of the pathways

Candidate Homo sapiens genes, from OCR of the figure and alias matching: TRADD, TRAF3, TRAF2, TRAF6, FADD, IRF3, IRF7
